COX10 (Homo sapiens): relations recorded in Comparative Toxicogenomics Database

COX10 is affected by 17beta-estradiol [PMID 31614463]; 2,3,7,8-tetrachlorodibenzodioxine [PMID 21296121]; Arsenic [PMID 25304211]; Arsenic Trioxide [PMID 22521957]; GW 4064 [PMID 30611723]; GW 7647 [PMID 30611723]; aflatoxin B1 [PMID 30157460]; benzo[a]pyrene [PMID 27901495, 30157460]; bisphenol A [PMID 33670352]; cadmium atom [PMID 23369406]; carbamazepine [PMID 25979313]; cyclosporin A [PMID 25562108]; cylindrospermopsin [PMID 24921660]; dicrotophos [PMID 28302478]; doxorubicin [PMID 29803840]; ethanol [PMID 29432896]; farnesol [PMID 30611723]; lead(0) [PMID 19921347]; leflunomide [PMID 28988120]; oleic acid [PMID 30611723]; paracetamol [PMID 25704631]; thapsigargin [PMID 22378314]; valproic acid [PMID 17292431, 25979313, 29154799].